A KEGG ortholog group

Reactions catalysed
GDP-D-mannose + G10842 <=> GDP + G10843 (R09302)
GDP-D-mannose + G10843 <=> GDP + G11055 (R09303)

Pathways
Other types of O-glycan biosynthesis (map00514)

Functional classification
KEGG Orthology (KO) > Brite Hierarchies > Protein families: metabolism > Glycosyltransferases
Glycosyltransferases > Glycan extension > Yeast mannan chain

This ortholog is alpha 1,3-mannosyltransferase.
KEGG ortholog K10968
Symbol: MNT2
EC: 2.4.1.-

Genes in model organisms
Saccharomyces cerevisiae (budding yeast): MNT2

Cross-references
GO: 0000033
CAZy: GT71

References
Romero PA et al. Mnt2p and Mnt3p of Saccharomyces cerevisiae are members of the Mnn1p family of alpha-1,3-mannosyltransferases responsible for adding the terminal mannose residues of O-linked oligosaccharides. Glycobiology 9:1045-51 (1999) doi:10.1093/glycob/9.10.1045
